Relations of Homo sapiens GPR179 in Comparative Toxicogenomics Database, through Pathway Commons
This database curates links between chemicals and genes. Its gene-to-gene pairs are inferred by rule, often only because both genes are linked to the same chemical, so the cited papers may not show a direct effect.

GPR179 has its state changed by CXCL8 [PMID 25435355, 28238931]; HSPA1A [PMID 25435355, 31730894].
GPR179 is affected by Aflatoxin B2 alpha [PMID 30157460]; S-(1,2-dichlorovinyl)-L-cysteine [PMID 35811015]; aristolochic acid A [PMID 33212167]; benzo[a]pyrene [PMID 25435355, 27901495, 30157460]; malathion [PMID 37047231]; sodium arsenite [PMID 34032870].